aeon_models model_map4_RA_M2_macrophage (SBML model, repository sybila/casq-fork) (part 2 of 2)

Created by CaSQ 1.3.1

- COX2_rna: level 1 if csa220 = 1 and sa2047 = 1; otherwise 0
   inputs: RELA/NFKB1_complex_M2 macrophage:nucleus_1 (activates), NFAT5_phosphorylated (activates)
   PMID 22312110
   Reference hsa04064+5743
- TNFAIP3_rna: level 1 if csa220 = 1 and sa1969 = 1 and sa2043 = 1; otherwise 0
   inputs: RELA/NFKB1_complex_M2 macrophage:nucleus_1 (activates), CREB1_phosphorylated (activates), C/EBPb_phosphorylated (activates)
   Reference hsa04064+7128 Reference hsa04668+K11859
- PI3K: level 1 if (sa2074 = 1 or csa228 = 1 or sa2078 = 1 or sa2223 = 1 or csa248 = 1 or csa251 = 1 or csa252 = 1 or csa250 = 1 or csa254 = 1 or csa223 = 1 or sa2300 = 1 or csa265 = 1 or csa301 = 1 or csa380 = 1 or sa3305 = 1 or csa457 = 1) and sa2088 = 0; otherwise 0
   inputs: Syk_phosphorylated (activates), C5a/C5aR1_complex (activates), SHIP1 (inhibits), GAB2_phosphorylated (activates), HRAS (activates), CSF1R/CSF1_complex (activates), VegfR1/vegfa_complex (activates), VegfR1/Vegfa_complex (activates), VegfR2/vegfc/nrp2_complex (activates), IL4/IL4Ra_complex_M2 macrophage: cytoplasm (activates), TGFBR1/TGFBR2_complex_M2 macrophage: cytoplasmic membrane up_1 (activates), Src (activates), GNB/GNG_complex (activates), ITGB1/ITGA1/col4a/PTK2_complex (activates), GAS6/MERTK_complex (activates), PIK3AP1_phosphorylated (activates), CD40LG/ITGB1/ITGA1_complex (activates)
   PMID 29729098, PMID 27014261, PMID 29710512, PMID 20173116, PMID 11289110, PMID 31547193
   Reference hsa04620+5879 Reference hsa04666+6850 Reference hsa04666+9846 Reference hsa04666+3635 Reference hsa04151+3716 Reference hsa04151+3716
- AKT1_M2 macrophage: cytoplasm: level 1 if sa2023 = 1 and sa2022 = 1; otherwise 0
   inputs: AKT1_M2 macrophage: cytoplasm (activates), PI3K (activates)
   Reference hsa04620+5290
- CASP9: level 1 if sa2010 = 0 and sa2023 = 0; otherwise 0
   inputs: XIAP (inhibits), AKT1_M2 macrophage: cytoplasm (inhibits)
   Reference hsa04151+207 Reference hsa04210+331
- BAD_phosphorylated: level 1 if sa2028 = 1 and sa2023 = 0; otherwise 0
   inputs: BAD_M2 macrophage: cytoplasm (activates), AKT1_M2 macrophage: cytoplasm (inhibits)
   Reference hsa04151+207
- AKT1_M2 macrophage:nucleus: level 1 if sa2023 = 1; otherwise 0
   inputs: AKT1_M2 macrophage: cytoplasm (activates)
- RAF1: level 1 if (sa2085 = 1 or sa2223 = 1 or sa2023 = 1) and sa2030 = 1; otherwise 0
   inputs: RAF1 (activates), PRKCD (activates), HRAS (activates), AKT1_M2 macrophage: cytoplasm (activates)
   PMID 1437148
   Reference hsa04151+207 Reference hsa04666+5580
- IRF7_M2 macrophage: cytoplasm: level 1 if (csa219 = 1 or sa2035 = 1) and sa2032 = 1; otherwise 0
   inputs: IRF7_M2 macrophage: cytoplasm (activates), IKK_complex (activates), OPN (activates)
   Reference hsa04620+9641 Reference hsa04620+1147 Reference hsa04620+6696
- IRF7_M2 macrophage:nucleus: level 1 if sa2032 = 1; otherwise 0
   inputs: IRF7_M2 macrophage: cytoplasm (activates)
- ERK1_phosphorylated_M2 macrophage:nucleus: level 1 if sa1985 = 1; otherwise 0
   inputs: ERK1_phosphorylated_M2 macrophage: cytoplasm (activates)
   PMID 30857244
- MSK1_phosphorylated: level 1 if sa1962 = 1; otherwise 0
   inputs: p38 MAP KINASE_phosphorylated_M2 macrophage:nucleus (activates)
   PMID 28593137
   Reference hsa04668+1432
- cFLIP: level 1 if sa2012 = 1; otherwise 0
   inputs: cFLIP_rna (activates)
- ITCH_phosphorylated: level 1 if sa1993 = 1; otherwise 0
   inputs: JNK1_phosphorylated_M2 macrophage: cytoplasm (activates)
   Reference hsa04668+5599
- C/EBPb_phosphorylated: level 1 if sa1962 = 1 or sa1969 = 1; otherwise 0
   inputs: p38 MAP KINASE_phosphorylated_M2 macrophage:nucleus (activates), CREB1_phosphorylated (activates)
   PMID 29146235
   Reference hsa04668+1432
- ASK1: level 1 if sa2145 = 1; otherwise 0
   inputs: DAXX (activates)
   PMID 10688666
   Reference hsa04210+1616
- Prkcd: level 1 if csa248 = 1 or csa268 = 1; otherwise 0
   inputs: CSF1R/CSF1_complex (activates), CSFR1R/IL34_complex (activates)
   PMID 22216091
- NFAT5_phosphorylated: level 1 if sa1985 = 1 or sa1973 = 1; otherwise 0
   inputs: ERK1_phosphorylated_M2 macrophage: cytoplasm (activates), p38 MAP KINASE_phosphorylated_M2 macrophage: cytoplasm (activates)
   PMID 26788461
- FAS_rna: level 1 if sa1969 = 1 and sa2043 = 1 and csa220 = 1; otherwise 0
   inputs: CREB1_phosphorylated (activates), C/EBPb_phosphorylated (activates), RELA/NFKB1_complex_M2 macrophage:nucleus_1 (activates)
   Reference hsa04668+355
- JAG1: level 1 if csa220 = 1 and sa1969 = 1 and sa2043 = 1; otherwise 0
   inputs: RELA/NFKB1_complex_M2 macrophage:nucleus_1 (activates), CREB1_phosphorylated (activates), C/EBPb_phosphorylated (activates)
   Reference hsa04668+182
- BCL3_rna: level 1 if csa220 = 1 and sa2043 = 1 and sa1969 = 1 and csa243 = 1; otherwise 0
   inputs: RELA/NFKB1_complex_M2 macrophage:nucleus_1 (activates), C/EBPb_phosphorylated (activates), CREB1_phosphorylated (activates), STAT3/STAT3_complex (activates)
   PMID 12673894
   Reference hsa04668+602
- MMP9: level 1 if csa220 = 1 and sa1969 = 1 and sa2043 = 1; otherwise 0
   inputs: RELA/NFKB1_complex_M2 macrophage:nucleus_1 (activates), CREB1_phosphorylated (activates), C/EBPb_phosphorylated (activates)
   Reference hsa04668+4318
- MMP14: level 1 if csa220 = 1 and sa1969 = 1 and sa2043 = 1; otherwise 0
   inputs: RELA/NFKB1_complex_M2 macrophage:nucleus_1 (activates), CREB1_phosphorylated (activates), C/EBPb_phosphorylated (activates)
   Reference hsa04668+4323
- Vegfc_M2 macrophage: extracellular space: level 1 if sa2435 = 1; otherwise 0
   inputs: Vegfc_M2 macrophage: secreted components (activates)
- CD32a: level 1 if sa2230 = 1; otherwise 0
   inputs: CD32a_rna (activates)
- Syk_phosphorylated: level 1 if sa2076 = 1 or csa226 = 1 or csa227 = 1 or csa225 = 1; otherwise 0
   inputs: HCK (activates), immune complex_complex_M2 macrophage: cytoplasmic membrane up (activates), immune complex_complex_M2 macrophage: cytoplasmic membrane up_2 (activates), immune complex/CD64_complex (activates)
   PMID 27014261, PMID 9050880
- GAB2_phosphorylated: level 1 if sa2076 = 1; otherwise 0
   inputs: HCK (activates)
   Reference hsa04666+3055
- PLCG1_phosphorylated: level 1 if sa2074 = 1 or sa2022 = 1 or csa252 = 1 or csa251 = 1 or csa265 = 1; otherwise 0
   inputs: Syk_phosphorylated (activates), PI3K (activates), VegfR1/Vegfa_complex (activates), VegfR1/vegfa_complex (activates), GNB/GNG_complex (activates)
   PMID 11103941
   Reference hsa04666+6850 Reference hsa04666+5290 Reference hsa04062+2782
- DAG_simple_molecule: level 1 if sa2081 = 1 and sa2080 = 1; otherwise 0
   inputs: PIP2_simple_molecule (activates), PLCG1_phosphorylated (activates)
- IP3_simple_molecule: level 1 if sa2081 = 1 and sa2080 = 1; otherwise 0
   inputs: PIP2_simple_molecule (activates), PLCG1_phosphorylated (activates)
- PRKCD: level 1 if sa2082 = 1; otherwise 0
   inputs: DAG_simple_molecule (activates)
   Reference hsa04666+5580
- CD32b: level 1 if sa2233 = 1; otherwise 0
   inputs: CD32b_rna (activates)
- SHIP1: level 1 if csa229 = 1; otherwise 0
   inputs: immune complex_complex_M2 macrophage: cytoplasmic membrane up_1 (activates)
   Reference hsa04666+2213
- BCL2: level 1 if sa2005 = 1 or sa2089 = 1 and sa2091 = 0 and sa2139 = 0 and csa230 = 0; otherwise 0
   inputs: Bcl2_rna (activates), BCL2 (activates), BAD_M2 macrophage:mitochondrion membrane (inhibits), Bim (inhibits), RXRa/NUR77_complex_M2 macrophage: cytoplasm_1 (inhibits)
   Reference hsa04151+572 Reference hsa04151+6256 Reference hsa04210+10018
- BAD_M2 macrophage:mitochondrion membrane: level 1 if sa2028 = 1; otherwise 0
   inputs: BAD_M2 macrophage: cytoplasm (activates)
- CASP3: level 1 if sa2174 = 1 and sa2010 = 0; otherwise 0
   inputs: XIAP (inhibits), CASP8 (activates)
   Reference hsa04620+841 Reference hsa04210+331
- CASP7: level 1 if sa2174 = 1 and sa2010 = 0; otherwise 0
   inputs: XIAP (inhibits), CASP8 (activates)
   Reference hsa04620+841 Reference hsa04210+331
- TRAF1_rna: level 1 if csa220 = 1 and sa2047 = 1; otherwise 0
   inputs: RELA/NFKB1_complex_M2 macrophage:nucleus_1 (activates), NFAT5_phosphorylated (activates)
   PMID 22312110
   Reference hsa04064+7185
- MMP3: level 1 if csa220 = 1 and sa1969 = 1 and sa2043 = 1; otherwise 0
   inputs: RELA/NFKB1_complex_M2 macrophage:nucleus_1 (activates), CREB1_phosphorylated (activates), C/EBPb_phosphorylated (activates)
   Reference hsa04668+4314
- CCL20: level 1 if csa220 = 1 and sa2043 = 1 and sa1969 = 1; otherwise 0
   inputs: RELA/NFKB1_complex_M2 macrophage:nucleus_1 (activates), C/EBPb_phosphorylated (activates), CREB1_phosphorylated (activates)
   Reference hsa04668+6364
- CSF1_M2 macrophage: extracellular space: level 1 if sa2441 = 1; otherwise 0
   inputs: CSF1_M2 macrophage: secreted components (activates)
- BAX: level 1 if sa2112 = 1 and sa2089 = 0 and sa2128 = 0; otherwise 0
   inputs: BAX (activates), BCL2 (inhibits), BCL2L1 (inhibits)
   Reference hsa04210+581
- apoptosis_phenotype: level 1 if (sa2112 = 1 or sa2174 = 1 or sa2094 = 1 or sa2096 = 1 or sa2127 = 1 or sa2139 = 1 or sa2138 = 1 or sa2291 = 1 or sa2439 = 1) and csa220 = 0 and sa2010 = 0 and sa2039 = 0 and sa2089 = 0; otherwise 0
   inputs: BAX (activates), CASP8 (activates), CASP3 (activates), CASP7 (activates), RELA/NFKB1_complex_M2 macrophage:nucleus_1 (inhibits), XIAP (inhibits), p53_phosphorylated (activates), Bim (activates), cFLIP (inhibits), Bim_rna (activates), BCL2 (inhibits), FAS (activates), FASL_M2 macrophage: secreted components (activates)
- angiogenesis_phenotype: level 1 if sa2054 = 1 or sa1962 = 1 or sa2035 = 1 or sa2435 = 1 or sa2443 = 1 or sa2444 = 1; otherwise 0
   inputs: JAG1 (activates), p38 MAP KINASE_phosphorylated_M2 macrophage:nucleus (activates), OPN (activates), Vegfc_M2 macrophage: secreted components (activates), VEGFa_M2 macrophage: secreted components (activates), Vegfb_M2 macrophage: secreted components (activates)
- Cell chemotaxis/migration_phenotype: level 1 if sa2106 = 1 or sa2065 = 1 or sa2279 = 1 or sa2441 = 1 or sa2442 = 1; otherwise 0
   inputs: CCL20 (activates), MMP14 (activates), FN1 (activates), CSF1_M2 macrophage: secreted components (activates), IL8_M2 macrophage: secreted components (activates)
- inflammation_phenotype: level 1 if (csa228 = 1 or sa2106 = 1 or sa2015 = 1 or sa1970 = 1 or sa2034 = 1 or sa2065 = 1 or sa2030 = 1 or csa220 = 1 or sa2436 = 1 or sa2802 = 1 or sa3155 = 1 or sa2885 = 1) and sa2170 = 0 and sa3184 = 0 and sa2437 = 0 and sa2518 = 0; otherwise 0
   inputs: C5a/C5aR1_complex (activates), CCL20 (activates), COX2_rna (activates), IL15 (activates), IRF7_M2 macrophage:nucleus (activates), MMP14 (activates), RAF1 (activates), RELA/NFKB1_complex_M2 macrophage:nucleus_1 (activates), PPARg_rna (inhibits), TGFB1_M2 macrophage: secreted components (inhibits), IL23_M2 macrophage: secreted components (activates), IL10_M2 macrophage: secreted components (inhibits), CCL18 (activates), ARRB2 (inhibits), SEMA4A_M2 macrophage: secreted components (activates), sema7a (activates)
- Matrix degradation_phenotype: level 1 if (sa2103 = 1 or sa2065 = 1 or sa2060 = 1 or sa3146 = 1) and sa2658 = 0; otherwise 0
   inputs: MMP3 (activates), MMP14 (activates), MMP9 (activates), col4a3 (inhibits), PDGFC (activates)
- T cells activation_phenotype: level 1 if sa2441 = 1 or sa2802 = 1; otherwise 0
   inputs: CSF1_M2 macrophage: secreted components (activates), CCL18 (activates)
- proliferation/survival_phenotype: level 1 if (sa2010 = 1 or sa2098 = 1 or sa2036 = 1 or sa1970 = 1 or sa2030 = 1 or sa1962 = 1 or sa2089 = 1 or sa2128 = 1 or sa2132 = 1 or sa2126 = 1 or sa1969 = 1 or sa3184 = 1 or csa224 = 1 or csa235 = 1 or sa2039 = 1 or sa2089 = 1 or sa2056 = 1 or sa2056 = 1 or sa2236 = 1 or sa2435 = 1 or sa2441 = 1 or sa2442 = 1 or sa2443 = 1 or sa2444 = 1 or sa3146 = 1 or sa2304 = 1) and sa2151 = 0; otherwise 0
   inputs: XIAP (activates), TRAF1_rna (activates), ERK1_phosphorylated_M2 macrophage:nucleus (activates), IL15 (activates), RAF1 (activates), p38 MAP KINASE_phosphorylated_M2 macrophage:nucleus (activates), BCL2 (activates), BCL2L1 (activates), Mcl1_rna (activates), MDM2_phosphorylated (activates), CREB1_phosphorylated (activates), TGFB1_M2 macrophage: secreted components (activates), TGFBR1/TGFBR2_complex_M2 macrophage: cytoplasmic membrane up (activates), RBL1/E2F4/DP1_complex (activates), p15_rna (inhibits), cFLIP (activates), BCL3_rna (activates), cMyc (activates), Vegfc_M2 macrophage: secreted components (activates), CSF1_M2 macrophage: secreted components (activates), IL8_M2 macrophage: secreted components (activates), VEGFa_M2 macrophage: secreted components (activates), Vegfb_M2 macrophage: secreted components (activates), PDGFC (activates), HBGEF (activates)
- MDM2_phosphorylated: level 1 if sa2023 = 1; otherwise 0
   inputs: AKT1_M2 macrophage: cytoplasm (activates)
   Reference hsa04151+207
- p53_phosphorylated: level 1 if sa2179 = 1 and sa1973 = 1; otherwise 0
   inputs: p53 (activates), p38 MAP KINASE_phosphorylated_M2 macrophage: cytoplasm (activates)
   Reference hsa04010+7157
- BCL2L1: level 1 if sa2128 = 1 and sa2091 = 0 and sa2139 = 0; otherwise 0
   inputs: BCL2L1 (activates), BAD_M2 macrophage:mitochondrion membrane (inhibits), Bim (inhibits)
   Reference hsa04151+598 Reference hsa04210+10018
- Mcl1_rna: level 1 if sa1969 = 1; otherwise 0
   inputs: CREB1_phosphorylated (activates)
   Reference hsa04151+4170 Reference hsa04630+4170
- FOXO1_phosphorylated_acetylated: level 1 if sa2133 = 1 and sa2023 = 1; otherwise 0
   inputs: FOXO1_acetylated_M2 macrophage: cytoplasm (activates), AKT1_M2 macrophage: cytoplasm (activates)
   Reference hsa04151+207
- FOXO1: level 1 if sa2176 = 1 and sa2162 = 1; otherwise 0
   inputs: FOXO1_acetylated_M2 macrophage:nucleus (activates), Sirt1 (activates)
   PMID 16076959
- Bim_rna: level 1 if sa2135 = 1; otherwise 0
   inputs: FOXO1 (activates)
   Reference hsa04151+10018
- Bim: level 1 if sa2138 = 1; otherwise 0
   inputs: Bim_rna (activates)
- c-Myc_rna: level 1 if csa243 = 1 and csa235 = 1 and csa261 = 1 and csa403 = 1; otherwise 0
   inputs: STAT3/STAT3_complex (activates), RBL1/E2F4/DP1_complex (activates), CTNNB1/TCF/LEF_complex_M2 macrophage:nucleus (activates), CTNNB1/TCF/LEF_complex_M2 macrophage:nucleus_1 (activates)
   Reference hsa04630+4609 Reference hsa04350+4609 Reference hsa04550+9314 Reference hsa04310+4609
- DAXX: level 1 if csa223 = 1 or csa263 = 1; otherwise 0
   inputs: TGFBR1/TGFBR2_complex_M2 macrophage: cytoplasmic membrane up_1 (activates), FASL/FAS_complex (activates)
   Reference hsa04010+7046 Reference hsa04210+355
- SMAD2_phosphorylated: level 1 if csa233 = 1 and csa223 = 1; otherwise 0
   inputs: SMAD2/SARA_complex (activates), TGFBR1/TGFBR2_complex_M2 macrophage: cytoplasmic membrane up_1 (activates)
   PMID 31416681
   Reference hsa04350+7046
- SARA: level 1 if csa233 = 1 and csa223 = 1; otherwise 0
   inputs: SMAD2/SARA_complex (activates), TGFBR1/TGFBR2_complex_M2 macrophage: cytoplasmic membrane up_1 (activates)
   PMID 31416681
   Reference hsa04350+7046
- p15_rna: level 1 if csa238 = 1; otherwise 0
   inputs: p300/SP1_complex (activates)
   Reference hsa04350+1030
- IL10_M2 macrophage: extracellular space: level 1 if sa2437 = 1; otherwise 0
   inputs: IL10_M2 macrophage: secreted components (activates)
- STAT3_M2 macrophage: cytoplasm_active: level 1 if (csa231 = 1 or csa309 = 1 or csa312 = 1) and sa2158 = 1 and csa242 = 1 and csa275 = 1; otherwise 0
   inputs: STAT3_M2 macrophage: cytoplasm (activates), IL10R1/IL10R2/IL10/JAK1/TYK2_complex (activates), IL23R/IL12RB1/IL23/JAK1/TYK2_complex (activates), CCL21/CCR7/JAK1_complex (activates), LIFR/IL6ST/CTF1/jak1_complex (activates), IL11Ra/IL6ST/IL11/jak1_complex (activates)
   PMID 27734410, PMID 16622035, PMID 22215012
   Reference hsa04630+6774
- IL23_M2 macrophage: extracellular space: level 1 if sa2436 = 1; otherwise 0
   inputs: IL23_M2 macrophage: secreted components (activates)
- klf4_rna: level 1 if csa243 = 1; otherwise 0
   inputs: STAT3/STAT3_complex (activates)
   PMID 31221664
- klf4: level 1 if sa2165 = 1; otherwise 0
   inputs: klf4_rna (activates)
- PPARg_rna: level 1 if sa2043 = 1; otherwise 0
   inputs: C/EBPb_phosphorylated (activates)
   PMID 24904744
- CASP8: level 1 if sa2292 = 1; otherwise 0
   inputs: FADD (activates)
   Reference hsa04620+8772
- FOXO1_acetylated_M2 macrophage:nucleus: level 1 if sa2133 = 1 and sa2023 = 0; otherwise 0
   inputs: FOXO1_acetylated_M2 macrophage: cytoplasm (activates), AKT1_M2 macrophage: cytoplasm (inhibits)
   PMID 21440011
- p53_ubiquitinated: level 1 if sa2179 = 1 and sa2126 = 1; otherwise 0
   inputs: p53 (activates), MDM2_phosphorylated (activates)
   Reference hsa04151+7157
- cFLIP_ubiquitinated: level 1 if sa2039 = 1 and sa2041 = 1; otherwise 0
   inputs: cFLIP (activates), ITCH_phosphorylated (activates)
   PMID 31443721
   Reference hsa04668+83737
- TNFA_rna: level 1 if sa2166 = 1 and sa2047 = 1 and sa2043 = 1 and sa1962 = 1 and sa1964 = 1 and sa1969 = 1 and csa220 = 1; otherwise 0
   inputs: klf4 (activates), NFAT5_phosphorylated (activates), C/EBPb_phosphorylated (activates), p38 MAP KINASE_phosphorylated_M2 macrophage:nucleus (activates), MK2_phosphorylated (activates), CREB1_phosphorylated (activates), RELA/NFKB1_complex_M2 macrophage:nucleus_1 (activates)
   PMID 30850014, PMID 15557189, PMID 7929820, PMID 16027109, PMID 27413250
   Reference hsa04064+7124 Reference hsa04620+7124 Reference hsa04668+K03156 Reference hsa04620+7189 Reference hsa04620+3663
- IL1B_rna: level 1 if csa220 = 1 and sa2047 = 1 and sa2043 = 1 and sa1969 = 1; otherwise 0
   inputs: RELA/NFKB1_complex_M2 macrophage:nucleus_1 (activates), NFAT5_phosphorylated (activates), C/EBPb_phosphorylated (activates), CREB1_phosphorylated (activates)
   PMID 21629436
   Reference hsa04064+3553 Reference hsa04620+3553 Reference hsa04668+3553
- IL6_rna: level 1 if sa2166 = 1 and sa1969 = 1 and csa220 = 1 and sa2047 = 1; otherwise 0
   inputs: klf4 (activates), CREB1_phosphorylated (activates), RELA/NFKB1_complex_M2 macrophage:nucleus_1 (activates), NFAT5_phosphorylated (activates)
   Reference hsa04620+3569 Reference hsa04668+K05405 Reference hsa04024+5594
- IFNa_rna: level 1 if sa2034 = 1; otherwise 0
   inputs: IRF7_M2 macrophage:nucleus (activates)
   Reference hsa04668+602
- IFNb_rna: level 1 if sa2034 = 1; otherwise 0
   inputs: IRF7_M2 macrophage:nucleus (activates)
   Reference hsa04620+3661 Reference hsa04620+3665
- IFNg_rna: level 1 if sa2047 = 1 and csa220 = 1; otherwise 0
   inputs: NFAT5_phosphorylated (activates), RELA/NFKB1_complex_M2 macrophage:nucleus_1 (activates)
   PMID 9374532
- IL18_rna: level 1 if sa2047 = 1; otherwise 0
   inputs: NFAT5_phosphorylated (activates)
   PMID 21629436
- IL12_rna: level 1 if csa220 = 1; otherwise 0
   inputs: RELA/NFKB1_complex_M2 macrophage:nucleus_1 (activates)
   PMID 7565674, PMID 11955951
   Reference hsa04620+3592 Reference hsa04620+3663
- Shc_phosphorylated: level 1 if csa223 = 1 or csa250 = 1 or csa254 = 1 or sa2300 = 1 or csa382 = 1; otherwise 0
   inputs: TGFBR1/TGFBR2_complex_M2 macrophage: cytoplasmic membrane up_1 (activates), VegfR2/vegfc/nrp2_complex (activates), IL4/IL4Ra_complex_M2 macrophage: cytoplasm (activates), Src (activates), PRL/PRLR/JAK2_complex (activates)
   PMID 22420375, PMID 9405464, PMID 21536546
   Reference hsa04917+6464
- Grb2: level 1 if sa2218 = 1 or csa248 = 1 or csa268 = 1 or csa292 = 1; otherwise 0
   inputs: Shc_phosphorylated (activates), CSF1R/CSF1_complex (activates), CSFR1R/IL34_complex (activates), vegfc/vegfr3_complex (activates)
   PMID 22420375, PMID 22215012
   Reference hsa04010+2885
- SOS1: level 1 if sa2220 = 1; otherwise 0
   inputs: Grb2 (activates)
   PMID 22420375
- HRAS: level 1 if sa2222 = 1 or csa249 = 1 or csa380 = 1; otherwise 0
   inputs: SOS1 (activates), EFNB1/APHB1_complex (activates), GAS6/MERTK_complex (activates)
   PMID 26617336, PMID 18797510, PMID 33562150
- IL4: level 1 if csa243 = 1 and csa256 = 1; otherwise 0
   inputs: STAT3/STAT3_complex (activates), STAT6/STAT6_complex (activates)
   PMID 31481496
   Reference hsa04658+3565
- CD32a_rna: level 1 if csa243 = 1; otherwise 0
   inputs: STAT3/STAT3_complex (activates)
   PMID 12193690
- CD32b_rna: level 1 if csa243 = 1; otherwise 0
   inputs: STAT3/STAT3_complex (activates)
   PMID 12193690
- cMyc: level 1 if sa2142 = 1; otherwise 0
   inputs: c-Myc_rna (activates)
- cMyc_phosphorylated: level 1 if sa2236 = 1 and sa1985 = 1; otherwise 0
   inputs: cMyc (activates), ERK1_phosphorylated_M2 macrophage: cytoplasm (activates)
   PMID 29679908
- p53_rna: level 1 if sa2238 = 1; otherwise 0
   inputs: cMyc_phosphorylated (activates)
   PMID 9858526
- VEGFa_M2 macrophage: extracellular space: level 1 if sa2443 = 1; otherwise 0
   inputs: VEGFa_M2 macrophage: secreted components (activates)
- Vegfb_M2 macrophage: extracellular space: level 1 if sa2444 = 1; otherwise 0
   inputs: Vegfb_M2 macrophage: secreted components (activates)
- Vegfa_rna: level 1 if sa2047 = 1 and csa220 = 1 and sa2043 = 1 and sa1969 = 1 and csa243 = 1; otherwise 0
   inputs: NFAT5_phosphorylated (activates), RELA/NFKB1_complex_M2 macrophage:nucleus_1 (activates), C/EBPb_phosphorylated (activates), CREB1_phosphorylated (activates), STAT3/STAT3_complex (activates)
   PMID 27520842, PMID 16007214
   Reference hsa04668+7424
- IL4R: level 1 if sa2259 = 1; otherwise 0
   inputs: IL4R_rna (activates)
- STAT6: level 1 if (csa254 = 1 or csa311 = 1 or csa309 = 1) and sa2256 = 1; otherwise 0
   inputs: STAT6 (activates), IL4/IL4Ra_complex_M2 macrophage: cytoplasm (activates), IL11Ra/IL6ST/IL11_complex (activates), LIFR/IL6ST/CTF1/jak1_complex (activates)
   PMID 7721895
- IL4R_rna: level 1 if csa256 = 1; otherwise 0
   inputs: STAT6/STAT6_complex (activates)
   Reference hsa04658+3566
- TAK1_phosphorylated: level 1 if csa223 = 1; otherwise 0
   inputs: TGFBR1/TGFBR2_complex_M2 macrophage: cytoplasmic membrane up_1 (activates)
   PMID 22641218
- Dvl1: level 1 if csa258 = 1; otherwise 0
   inputs: FZD5/LRP5_complex (activates)
   PMID 21903638
- Rac1: level 1 if sa2266 = 1 and csa288 = 0 and sa3270 = 0 and csa398 = 0 and sa3270 = 0; otherwise 0
   inputs: Dvl1 (activates), NRP1/PLXNA1/sema3A_complex (inhibits), RHOA_M2 macrophage: cytoplasm_active (inhibits), SEMA4/PLXNB2/MET_complex (inhibits)
   PMID 19671746, PMID 17604107
   Reference hsa04360+5879 Reference hsa04360+5879
- CTNNB1_M2 macrophage: cytoplasm: level 1 if csa259 = 1 and sa2266 = 1 or csa401 = 1 and sa3342 = 1; otherwise 0
   inputs: GSK3b/APC/AXIN1/CTNNB1/CK1A_complex (activates), Dvl1 (activates), CTNNB1/GSK3B/AXIN1/APC/CSNK1A1_complex (activates), DVL1 (activates)
   Reference hsa04310+1855 Reference hsa04310+1499
- CTNNB1_M2 macrophage:nucleus: level 1 if sa2269 = 1 or sa2269 = 1; otherwise 0
   inputs: CTNNB1_M2 macrophage: cytoplasm (activates)
- TCF/LEF_M2 macrophage:nucleus_active: level 1 if sa2273 = 0; otherwise 0
   inputs: NLK_phosphorylated (inhibits)
   Reference hsa04310+51701
- NLK_phosphorylated: level 1 if sa2263 = 1; otherwise 0
   inputs: TAK1_phosphorylated (activates)
   Reference hsa04310+6885
- FN1: level 1 if csa261 = 1; otherwise 0
   inputs: CTNNB1/TCF/LEF_complex_M2 macrophage:nucleus (activates)
   PMID 10409747
- NLRP3_rna: level 1 if csa220 = 1; otherwise 0
   inputs: RELA/NFKB1_complex_M2 macrophage:nucleus_1 (activates)
   PMID 31036962
- NLRP3: level 1 if sa2281 = 1; otherwise 0
   inputs: NLRP3_rna (activates)
- IL18_M2 macrophage: cytoplasm: level 1 if sa2207 = 1; otherwise 0
   inputs: IL18_rna (activates)
- IL18_M2 macrophage: cytoplasm_active: level 1 if sa2286 = 1; otherwise 0
   inputs: IL18_M2 macrophage: cytoplasm (activates)
- IL1B_M2 macrophage: cytoplasm: level 1 if sa2186 = 1; otherwise 0
   inputs: IL1B_rna (activates)
- IL1B_M2 macrophage: cytoplasm_active: level 1 if sa2288 = 1; otherwise 0
   inputs: IL1B_M2 macrophage: cytoplasm (activates)
- FASL_M2 macrophage: extracellular space: level 1 if sa2439 = 1; otherwise 0
   inputs: FASL_M2 macrophage: secreted components (activates)
- FAS: level 1 if sa2049 = 1; otherwise 0
   inputs: FAS_rna (activates)
- FADD: level 1 if csa263 = 1; otherwise 0
   inputs: FASL/FAS_complex (activates)
   Reference hsa04210+355
- IL8_M2 macrophage: extracellular space: level 1 if sa2442 = 1; otherwise 0
   inputs: IL8_M2 macrophage: secreted components (activates)
- GNAI1: level 1 if (csa264 = 1 or csa274 = 1) and csa266 = 1; otherwise 0
   inputs: GNB/GNG/GNAI1_complex (activates), CXCR1/IL8_complex (activates), CCL21/CCR7_complex (activates)
   Reference hsa04062+1230
- Src: level 1 if sa2299 = 1; otherwise 0
   inputs: GNAI1 (activates)
- Vegfc_M2 macrophage: secreted components: level 1 if csa220 = 1 and sa1969 = 1 and sa2043 = 1 and sa2047 = 1 and csa243 = 1; otherwise 0
   inputs: RELA/NFKB1_complex_M2 macrophage:nucleus_1 (activates), CREB1_phosphorylated (activates), C/EBPb_phosphorylated (activates), NFAT5_phosphorylated (activates), STAT3/STAT3_complex (activates)
   PMID 27520842, PMID 16007214
   Reference hsa04668+7424
- IL23_M2 macrophage: secreted components: level 1 if csa220 = 1; otherwise 0
   inputs: RELA/NFKB1_complex_M2 macrophage:nucleus_1 (activates)
   PMID 21515794
- IL10_M2 macrophage: secreted components: level 1 if csa243 = 1 and sa2166 = 1 and sa2043 = 1 and sa2135 = 1; otherwise 0
   inputs: STAT3/STAT3_complex (activates), klf4 (activates), C/EBPb_phosphorylated (activates), FOXO1 (activates)
   PMID 25187566, PMID 27413250, PMID 29146235, PMID 25420919
- FASL_M2 macrophage: secreted components: level 1 if sa2135 = 1; otherwise 0
   inputs: FOXO1 (activates)
- CSF1_M2 macrophage: secreted components: level 1 if csa220 = 1 and sa1969 = 1 and sa2043 = 1; otherwise 0
   inputs: RELA/NFKB1_complex_M2 macrophage:nucleus_1 (activates), CREB1_phosphorylated (activates), C/EBPb_phosphorylated (activates)
   Reference hsa04668+1435
- IL8_M2 macrophage: secreted components: level 1 if csa220 = 1; otherwise 0
   inputs: RELA/NFKB1_complex_M2 macrophage:nucleus_1 (activates)
   Reference hsa04064+3576 Reference hsa04620+3576 Reference hsa04620+3663
- VEGFa_M2 macrophage: secreted components: level 1 if sa2248 = 1; otherwise 0
   inputs: Vegfa_rna (activates)
- Vegfb_M2 macrophage: secreted components: level 1 if sa2047 = 1 and csa220 = 1 and sa1969 = 1 and sa2043 = 1 and csa243 = 1; otherwise 0
   inputs: NFAT5_phosphorylated (activates), RELA/NFKB1_complex_M2 macrophage:nucleus_1 (activates), CREB1_phosphorylated (activates), C/EBPb_phosphorylated (activates), STAT3/STAT3_complex (activates)
   PMID 27520842, PMID 16007214
- ARRB2: level 1 if csa277 = 1; otherwise 0
   inputs: CXCL13/ACKR4_complex (activates)
   PMID 22457824, PMID 24319779
- CD84: level 1 if sa2043 = 1; otherwise 0
   inputs: C/EBPb_phosphorylated (activates)
   Chea : TF binding sites profiles
- IKK2_phosphorylated: level 1 if csa284 = 1 and sa2573 = 1; otherwise 0
   inputs: IKK1/IKK2_complex (activates), PRKCQ (activates)
   PMID 10648602
- PRKCQ: level 1 if sa2574 = 1; otherwise 0
   inputs: SH2D1A (activates)
   PMID 20668219
- col4a3: level 1 if csa237 = 1; otherwise 0
   inputs: SMAD2/SMAD4_complex (activates)
   PMID 30245686
   Reference hsa04933+1285
- smad1_phosphorylated: level 1 if csa326 = 1; otherwise 0
   inputs: ARI/ARII/bmp6_complex (activates)
   Reference hsa04350+4086
- sema7a: level 1 if sa2043 = 1; otherwise 0
   inputs: C/EBPb_phosphorylated (activates)
   Chea : TF binding sites profiles
- EDA: level 1 if sa1969 = 1; otherwise 0
   inputs: CREB1_phosphorylated (activates)
   Chea : TF binding sites profiles
- PDGFC: level 1 if sa2043 = 1; otherwise 0
   inputs: C/EBPb_phosphorylated (activates)
   Chea : TF binding sites profiles
- SEMA4A_M2 macrophage: secreted components: level 1 if sa2043 = 1; otherwise 0
   inputs: C/EBPb_phosphorylated (activates)
   Chea : TF binding sites profiles
- RHOA_M2 macrophage: cytoplasm_active: level 1 if sa3269 = 1 and csa389 = 1 or sa3269 = 1 and sa3326 = 1; otherwise 0
   inputs: RHOA_M2 macrophage: cytoplasm (activates), GNA12/GNA13_complex (activates), ARHGEF12 (activates)
   PMID 17604107
   Reference hsa04360+387
- PTPN6: level 1 if csa395 = 1; otherwise 0
   inputs: HLA-B/LILRB1_complex (activates)
   Reference hsa04662+10288
- SYK: level 1 if sa3301 = 0; otherwise 0
   inputs: PTPN6 (inhibits)
   Reference hsa04662+6850
- PIK3AP1_phosphorylated: level 1 if sa3303 = 1; otherwise 0
   inputs: SYK (activates)
   Reference hsa04662+118788
- ARHGEF12: level 1 if csa398 = 1; otherwise 0
   inputs: SEMA4/PLXNB2/MET_complex (activates)
   Reference hsa04360+23365
- DVL1: level 1 if sa3342 = 1 and csa400 = 1; otherwise 0
   inputs: DVL1 (activates), WNT5B/FZD1/LRP5_complex (activates)
   Reference hsa04310+1855
- CXCL16: level 1 if csa220 = 1; otherwise 0
   inputs: RELA/NFKB1_complex_M2 macrophage:nucleus_1 (activates)
   PMID 33880989
- MIF: level 1 if sa1969 = 1; otherwise 0
   inputs: CREB1_phosphorylated (activates)
   Chea : TF binding sites profiles
- ICOSLG: level 1 if sa1969 = 1; otherwise 0
   inputs: CREB1_phosphorylated (activates)
   Chea : TF binding sites profiles
- CD86_rna: level 1 if csa243 = 1 and sa3786 = 1; otherwise 0
   inputs: STAT3/STAT3_complex (activates), CD86_gene (activates)
   Chea : TF binding sites profiles
- CD86: level 1 if sa3786 = 1; otherwise 0
   inputs: CD86_gene (activates)